Possible Homo sapiens genes, matched automatically to the figure's text: DKK4, SFRP2, DKK3, LRP6, LRP5, APC

Caption: Schematic diagram of the effects of extracellular antagonists in the Wnt/β-cat signaling pathway during the proliferation and differentiation in human osteoblast. Activation of the Wnt signaling induces the expression of genes that promote cell proliferation. In the transition to differentiation, the expression of extracellular antagonists decreases Wnt signaling and promotes the expression of differentiation markers. During the differentiation, the upregulation of SFRP2, SFRP3, SFRP4 and DKK2 is observed in the Saos-2 and MG-63 cell lines. DKK3 and WIF1 are upregulated in MG-63 and Saos-2 respectively, while DKK4 is uniquely upregulated in the hFOB1.19 cell line. AXIN2, anxin 2; WIF1, Wnt inhibitory factor 1; DKK, Dickkopf; SFRP, secreted Frizzled-related protein; Fzd, Frizzled; LRP, Low-density lipoprotein receptor-related protein; GSK3, glycogen synthase kinase 3; CK1, casein kinase 1; β-cat, β-catenin; Tcf, T-cell specific transcription factor; Lef, lymphoid-enhancer binding factor; Dvl, Dishevelled.
Paper: Expression profiles of the Wnt/β-catenin signaling-related extracellular antagonists during proliferation and differentiation in human osteoblast-like cells. Alma Y. Parra-Torres, et al. Exp Ther Med. 2020 Dec;20(6):254. PMC7654218, F6
Pathway figure: Effects of extracellular antagonists in the Wnt/Beta-cat signaling pathway during the proliferation and differentiation in human osteoblast
